3,8-divinyl-chlorophyllide a biosynthesis III (aerobic, light independent) (MetaCyc pathway; reactions matched in BKMS-react)

1. uroporphyrinogen III = coproporphyrinogen III + 4 CO2
   enzyme: uroporphyrinogen decarboxylase (EC 4.1.1.37) [Homo sapiens UROD; Mus musculus Urod; Saccharomyces cerevisiae S288C HEM12; Escherichia coli K-12 hemE; Arabidopsis thaliana HEME1, HEME2; Bacillus subtilis subsp. subtilis str. 168 hemE]
   note: natural substrates
   ids: KEGG R03197; MetaCyc UROGENDECARBOX-RXN; BRENDA BR296
2. protoporphyrinogen IX + 3 O2 = protoporphyrin IX + 3 H2O2
   enzyme: protoporphyrinogen oxidase (EC 1.3.3.4) [Homo sapiens PPOX; Mus musculus Ppox; Saccharomyces cerevisiae S288C HEM14; Arabidopsis thaliana PPOX2, PPOX1]
   note: multi-step reaction; natural substrates, multi-step reaction
   ids: KEGG R03222; MetaCyc PROTOPORGENOXI-RXN; SABIO-RK 12850; BRENDA BR36840
3. S-adenosyl-L-methionine + magnesium protoporphyrin IX = S-adenosyl-L-homocysteine + magnesium protoporphyrin IX 13-methyl ester
   enzyme: magnesium protoporphyrin IX methyltransferase (EC 2.1.1.11) [Arabidopsis thaliana CHLM]
   note: natural substrates
   ids: KEGG R04237; MetaCyc RXN-MG-PROTOPORPHYRIN-METHYLESTER-SYN; SABIO-RK 3947; BRENDA BR43869
4. ATP + protoporphyrin IX + Mg2+ + H2O = ADP + phosphate + Mg-protoporphyrin IX + 2 H+
   enzyme: magnesium chelatase (EC 6.6.1.1) [Arabidopsis thaliana CHLD, CHLH, CHLI1, CHLI2]
   note: natural substrates
   ids: KEGG R03877; MetaCyc RXN1F-20; SABIO-RK 3625; BRENDA BR47981
5. magnesium-protoporphyrin IX 13-monomethyl ester + NADPH + H+ + O2 = 131-hydroxy-magnesium-protoporphyrin IX 13-monomethyl ester + NADP+ + H2O
   enzyme: no enzyme assigned; magnesium-protoporphyrin IX monomethyl ester (oxidative) cyclase (EC 1.14.13.81) [Arabidopsis thaliana CRD1]
   note: first step of three-step reaction (see R10068, R06265+R06266+R06267); natural substrates
   ids: KEGG R06265; MetaCyc RXN-5282; BRENDA BR51936
6. 3,8-divinyl protochlorophyllide a + reduced ferredoxin [iron-sulfur] cluster + ATP + H2O = chlorophyllide a2 + oxidized ferredoxin [iron-sulfur] cluster + ADP + phosphate
   enzyme: ferredoxin:protochlorophyllide reductase (ATP-dependent) (EC 1.3.7.7)
   note: natural substrates, generic, protein
   ids: MetaCyc RXN-17485
7. coproporphyrinogen III + O2 + 2 H+ = protoporphyrinogen-IX + 2 CO2 + 2 H2O
   enzyme: coproporphyrinogen oxidase (EC 1.3.3.3) [Homo sapiens CPOX; Mus musculus Cpox; Saccharomyces cerevisiae S288C HEM13; Escherichia coli K-12 hemF; Arabidopsis thaliana CPX1, CPX2]
   note: multi-step reaction; natural substrates, multi-step reaction
   ids: KEGG R03220; MetaCyc RXN0-1461; BRENDA BR36839
8. 131-hydroxy-magnesium-protoporphyrin IX 13-monomethyl ester + NADPH + H+ + O2 = 131-oxo-magnesium-protoporphyrin IX 13-monomethyl ester + NADP+ + 2 H2O
   enzyme: magnesium-protoporphyrin IX monomethyl ester (oxidative) cyclase (EC 1.14.13.81) [Arabidopsis thaliana CRD1]; no enzyme assigned
   note: second step of three-step reaction (see R10068, R06265+R06266+R06267); natural substrates
   ids: KEGG R06266; MetaCyc RXN-5283; BRENDA BR51937
9. 131-oxo-magnesium-protoporphyrin IX 13-monomethyl ester + NADPH + H+ + O2 = 3,8-divinyl protochlorophyllide a + NADP+ + 2 H2O
   enzyme: no enzyme assigned; magnesium-protoporphyrin IX monomethyl ester (oxidative) cyclase (EC 1.14.13.81) [Arabidopsis thaliana CRD1]
   note: last step of three-step reaction (see R10068, R06265+R06266+R06267); natural substrates
   ids: KEGG R06267; MetaCyc RXN-5284; BRENDA BR51938
Gene names in square brackets are Swiss-Prot proteins with that EC number.